RPIA deficiency: failed conversion of R5P to RU5P

Organism: Homo sapiens
Source: Reactome R-HSA-5659996

Parent pathway: Pentose phosphate pathway disease

A mutation in ribose-5-phosphate isomerase (RPIA), an enzyme of the pentose phosphate pathway that normally mediates the reversible interconversion of ribose 5-phosphate and D-ribulose 5-phosphate, has been associated with a slowly progressive leukoencephalopathy (Wamelink et al. 2008).
Evidence (PubMed): 18987987

Steps:

1. Defective RPIA does not isomerize R5P to RU5P
A missense mutant form of RPIA (ribose 5-phosphate isomerase) fails to catalyze the reversible isomerization of ribose 5-phosphate (R5P) to ribulose 5-phosphate (RU5P). This enzyme defect was associated with a slowly progressive leukencephalopathy in the one patient who has been studied (Huck et al. 2004).
Failed reaction: it does not take place, and no products form. Normal inputs: R5P
Location: cytosol
Defective catalyst: RPIA A61V, lacking its normal ribose-5-phosphate isomerase activity (EC 5.3.1.6)
Where:
  R5P = D-ribofuranose 5-phosphate(2-)
Evidence (PubMed): 14988808

Participating genes (1): RPIA